Reaction: 1D-myo-inositol 1,2,3,4,5-pentakisphosphate + H2O = 1D-myo-inositol 1,2,5,6-tetrakisphosphate + phosphate
Mass and charge balanced.
Compounds:
- 1D-myo-inositol 1,2,3,4,5-pentakisphosphate (MNXM733901; chebi:177294), C6H7O21P5, charge -10, SMILES O=P([O-])([O-])O[C@@H]1[C@@H](OP(=O)([O-])[O-])[C@H](OP(=O)([O-])[O-])[C@@H](O)[C@H](OP(=O)([O-])[O-])[C@@H]1OP(=O)([O-])[O-]
- H2O (WATER; mnx:WATER), H2O, charge 0, SMILES [H]O[H]
- 1D-myo-inositol 1,2,5,6-tetrakisphosphate (MNXM8504; chebi:195535), C6H8O18P4, charge -8, SMILES O=P([O-])([O-])O[C@H]1[C@H](OP(=O)([O-])[O-])[C@@H](OP(=O)([O-])[O-])[C@H](O)[C@@H](O)[C@H]1OP(=O)([O-])[O-]
- phosphate (MNXM9; chebi:43474), HO4P, charge -2, SMILES [H]OP(=O)([O-])[O-]

The same reaction in each source database:
- ModelSEED: H2O + Inositol 1,2,3,5,6-pentakisphosphate = Phosphate + 1D-myo-inositol (1,2,5,6) tetrakisphosphate

Names: RXN-7242; reac_913

Source identifiers: ModelSEED rxn30887
MetaNetX MNXR179489
